Murine nonpeptidergic (NP) itch fibers
From neuroimmune circuits to targeted therapy of chronic pruritus. Torben Ramcke, et al. Pharmacol Rev. 2026 Mar;78(2). PMC13084607, F2

Murine nonpeptidergic (NP) itch fibers. Schematic overview of itch-mediating murine NP subtypes (NP1, NP2, and NP3). The lower panel illustrates the anatomical localization and the peripheral-central pathway of each NP fiber class from the epidermis through the dorsal root ganglion (DRG) to their termination in Rexed lamina II of the spinal dorsal horn. The upper panels summarize pruriceptors expressed by each subtype, their known endogenous or exogenous ligands (pruritogens), and the downstream ion channels responsible for action potential initiation (light blue). Arrows indicate experimentally supported mechanistic coupling between receptors and downstream ion channels. Key literature references supporting each receptor-ligand-channel pathway are indicated. (BAM)8–22, bovine adrenal medulla peptide 8-22; Ca, calcium; Cl, chloride; Defb14, β-defensin 14; Na, sodium; PAR, proteinase-activated receptor; PIEZO1 & 2, Piezo-type mechanosensitive ion channel component 1 & 2; 5-HT1x R, serotonin receptor x; S1P, sphingosine-1-phosphate; TRPA1, transient receptor potential ankyrin 1; TRPV1, transient receptor potential vanilloid 1. This figure was created with permission in BioRender: R. T. (2025) https://BioRender.com/687m8je

Candidate Homo sapiens genes, from OCR of the figure and alias matching: LPAR3, ITCH, PIEZO1, TRPV1, PIEZO2, TRPA1, LPAR1, MRGPRD, MRGPRX1, SPR
